MNXR165929: nucleoside-diphosphate kinase

Reaction: ATP (MNXM3) + a ribonucleoside 5'-diphosphate (MNXM735700) = ADP (MNXM40333) + a ribonucleoside 5'-triphosphate (MNXM729013)
Not balanced or not checked.
Compounds:
- ATP (MNXM3; chebi:30616), C10H12N5O13P3, charge -4, SMILES NC1=NC=NC2=C1N=CN2[C@@H]1O[C@H](COP(=O)([O-])OP(=O)([O-])OP(=O)([O-])[O-])[C@@H](O)[C@H]1O
- a ribonucleoside 5'-diphosphate (MNXM735700; chebi:57930), C5H8O10P2*, charge -3, SMILES [*][C@@H]1O[C@H](COP(=O)([O-])OP(=O)([O-])[O-])[C@@H](O)[C@H]1O
- ADP (MNXM40333; chebi:456216), C10H12N5O10P2, charge -3, SMILES NC1=NC=NC2=C1N=CN2[C@@H]1O[C@H](COP(=O)([O-])OP(=O)([O-])[O-])[C@@H](O)[C@H]1O
- a ribonucleoside 5'-triphosphate (MNXM729013; chebi:61557), C5H8O13P3*, charge -4, SMILES [*][C@@H]1O[C@H](COP(=O)([O-])OP(=O)([O-])OP(=O)([O-])[O-])[C@@H](O)[C@H]1O
EC numbers: 2.7.4.6 (nucleoside-diphosphate kinase)

The same reaction in each source database:
- Rhea 18113: a ribonucleoside 5'-diphosphate + ATP = a ribonucleoside 5'-triphosphate + ADP
